Text mining of the figure suggests these Homo sapiens genes: RAC1, NPS, OSM, EBP, RUNX2, BMP2

Caption: Illustration showing molecular mechanism of the modulation of osteogenic differentiation of hMSCs by AuNPs through p38 MAPK signaling pathway. Reprinted with permission from []. Copyright 2017 American Chemical Society
Paper: Two-dimensional material-based bionano platforms to control mesenchymal stem cell differentiation. Ee-Seul Kang, et al. Biomater Res. 2018;22:10. PMC5879765, Fig. 4
Pathway figure: Osteogenic differentiation through p38 MAPK signaling pathway
